Paper: PMC6354878
Pathway figure: Signaling pathway and GO analyses were performed to identify the biological functions of the subsets of differentially expressed genes after BP5 treatment
